MNXR119396: reaction in the MetaNetX namespace

Reaction: phyllostine + H(+) + NADPH = isoepoxydon + NADP(+)
Mass and charge balanced.
Compounds:
- phyllostine (MNXM147602; chebi:145110), C7H6O4, charge 0, SMILES O=C1C=C(CO)C(=O)[C@@H]2O[C@H]12
- H(+) (MNXM1; mnx:PROTON), H, charge 1, SMILES [H+]
- NADPH (MNXM738702; chebi:57783), C21H26N7O17P3, charge -4, SMILES NC(=O)C1=CN([C@@H]2O[C@H](COP(=O)([O-])OP(=O)([O-])OC[C@H]3O[C@@H](N4C=NC5=C4N=CN=C5N)[C@H](OP(=O)([O-])[O-])[C@@H]3O)[C@@H](O)[C@H]2O)C=CC1
- isoepoxydon (MNXM148289; chebi:145109), C7H8O4, charge 0, SMILES O=C1C(CO)=C[C@H](O)[C@H]2O[C@@H]12
- NADP(+) (MNXM5; chebi:58349), C21H25N7O17P3, charge -3, SMILES NC(=O)C1=CC=C[N+]([C@@H]2O[C@H](COP(=O)([O-])OP(=O)([O-])OC[C@H]3O[C@@H](N4C=NC5=C4N=CN=C5N)[C@H](OP(=O)([O-])[O-])[C@@H]3O)[C@@H](O)[C@H]2O)=C1
EC numbers: 1.1.1

The same reaction in each source database:
- MetaCyc RXN-15482: isoepoxydon + NADP+ => phyllostine + NADPH + H+
- Rhea 62216: isoepoxydon + NADP(+) = phyllostine + NADPH + H(+)
- ModelSEED rxn46924: NADP + (4S,5R,6R)-5,6-epoxy-4-hydroxy-2-hydroxymethylcyclohex-2-en-1-one = NADPH + H+ + 5,6-epoxygentisylquinone
